EC 2.1.1.381: arginine Nomega-methyltransferase (BRENDA)
MetaCyc pathways: streptozotocin biosynthesis

Protein in Streptomyces achromogenes subsp. streptozoticus: sznE (A0A411MRB2) [He 2019]; sznE (A0A411EW25) [Ng 2019]
Substrates and products in Streptomyces achromogenes subsp. streptozoticus: no substrate: L-citrulline [He 2019]; S-adenosyl-L-methionine + L-arginine -> S-adenosyl-L-homocysteine + Nomega-methyl-L-arginine [He 2019, Ng 2019]
KM in Streptomyces achromogenes subsp. streptozoticus: 0.4 mM for L-arginine (pH not specified in the publication, temperature not specified in the publication) [He 2019]
kcat in Streptomyces achromogenes subsp. streptozoticus: 0.098 s-1 for L-arginine (pH not specified in the publication, temperature not specified in the publication) [He 2019]
Function in Streptomyces achromogenes subsp. streptozoticus: physiological function (free L-arginine is N-methylated by StzE to give Nomega-monomethyl-L-arginine. This product is then oxidized by StzF, a nonheme iron-dependent enzyme, generating an urea compound and NO. StzE is required for biosynthesis of streptozocin) [He 2019]; physiological function (enzyme is involved in biosynthesis of antibiotic streptozotocin) [Ng 2019]
Names used in Streptomyces achromogenes subsp. streptozoticus: stzE [He 2019]; sznE [Ng 2019]

References:
[He 2019] He, H.; Henderson, A.; Du, Y.; Ryan, K. Two-enzyme pathway links L-arginine to nitric oxide in N-nitroso biosynthesis (2019), J. Am. Chem. Soc., 141, 4026-4033 .
[Ng 2019] Ng, T.; Rohac, R.; Mitchell, A.; Boal, A.; Balskus, E. An N-nitrosating metalloenzyme constructs the pharmacophore of streptozotocin (2019), Nature, 566, 94-99 .